Curated chemical-gene interactions, Comparative Toxicogenomics Database
Organism: Cricetulus griseus

Interactions in context:
- the compound inhibits the reaction [Doxycycline results in increased activity of RORC protein] (PMID 30818834)

Compound: Bortezomib (MeSH D000069286)
